Equation: alpha-D-galactosyl-di-trans,octa-cis-undecaprenyl diphosphate + dTDP-beta-L-rhamnose = alpha-L-rhamnosyl-(1->3)-alpha-D-galactosyl-1-diphospho-di-trans,octa-cis-undecaprenol + dTDP + H(+)
Participants:
- alpha-D-galactosyl-di-trans,octa-cis-undecaprenyl diphosphate [α-D-galactosyl ditrans,octacis-undecaprenyl diphosphate(2−)]: CHEBI:138733; formula C61H100O12P2, charge -2; SMILES CC(C)=CCC/C(C)=C/CC/C(C)=C/CC/C(C)=C\CC/C(C)=C\CC/C(C)=C\CC/C(C)=C\CC/C(C)=C\CC/C(C)=C\CC/C(C)=C\CC/C(C)=C\COP(=O)([O-])OP(=O)([O-])O[C@H]1O[C@H](CO)[C@H](O)[C@H](O)[C@H]1O
- dTDP-beta-L-rhamnose [dTDP-6-deoxy-β-L-mannose(2−)]: CHEBI:57510; formula C16H24N2O15P2, charge -2; SMILES Cc1cn([C@H]2C[C@H](O)[C@@H](COP(=O)([O-])OP(=O)([O-])O[C@H]3O[C@@H](C)[C@H](O)[C@@H](O)[C@H]3O)O2)c(=O)[nH]c1=O
- alpha-L-rhamnosyl-(1->3)-alpha-D-galactosyl-1-diphospho-di-trans,octa-cis-undecaprenol [α-L-rhamnopyranosyl-(1→3)-α-D-galactopyranosyl-diphospho-ditrans,octacis-undecaprenol(2−)]: CHEBI:167467; formula C67H110O16P2, charge -2; SMILES CC(C)=CCC/C(C)=C/CC/C(C)=C/CC/C(C)=C\CC/C(C)=C\CC/C(C)=C\CC/C(C)=C\CC/C(C)=C\CC/C(C)=C\CC/C(C)=C\CC/C(C)=C\COP(=O)([O-])OP(=O)([O-])O[C@H]1O[C@H](CO)[C@H](O)[C@H](O[C@@H]2O[C@@H](C)[C@H](O)[C@@H](O)[C@H]2O)[C@H]1O
- dTDP [dTDP(3−)]: CHEBI:58369; formula C10H13N2O11P2, charge -3; SMILES Cc1cn([C@H]2C[C@H](O)[C@@H](COP(=O)([O-])OP(=O)([O-])[O-])O2)c(=O)[nH]c1=O
- H(+) [hydron]: CHEBI:15378; formula H, charge 1; SMILES [H+]
Reaction SMILES (left to right): CC(C)=CCC/C(C)=C/CC/C(C)=C/CC/C(C)=C\CC/C(C)=C\CC/C(C)=C\CC/C(C)=C\CC/C(C)=C\CC/C(C)=C\CC/C(C)=C\CC/C(C)=C\COP(=O)([O-])OP(=O)([O-])O[C@H]1O[C@H](CO)[C@H](O)[C@H](O)[C@H]1O.CC1=CN([C@H]2C[C@H](O)[C@@H](COP(=O)([O-])OP(=O)([O-])O[C@H]3O[C@@H](C)[C@H](O)[C@@H](O)[C@H]3O)O2)C(=O)NC1=O>>CC(C)=CCC/C(C)=C/CC/C(C)=C/CC/C(C)=C\CC/C(C)=C\CC/C(C)=C\CC/C(C)=C\CC/C(C)=C\CC/C(C)=C\CC/C(C)=C\CC/C(C)=C\COP(=O)([O-])OP(=O)([O-])O[C@H]1O[C@H](CO)[C@H](O)[C@H](O[C@@H]2O[C@@H](C)[C@H](O)[C@@H](O)[C@H]2O)[C@H]1O.CC1=CN([C@H]2C[C@H](O)[C@@H](COP(=O)([O-])OP(=O)([O-])[O-])O2)C(=O)NC1=O.[H+]
Status: approved, chemically balanced.

Enzymes curated in Swiss-Prot (2 proteins, 2 organisms):
- Salmonella anatum: wbaN (Q54129; physiological direction left-to-right; experimental; PMID:7684736)
- Salmonella typhimurium (strain LT2 / SGSC1412 / ATCC 700720): rfbN (P26403; physiological direction left-to-right; experimental; PMID:7684736)

Literature: PMID:7684736

Enzyme classification: EC 2.4.1.377, dTDP-Rha:alpha-D-Gal-diphosphoundecaprenol alpha-1,3-rhamnosyltransferase
Cross-references: MetaCyc RXN-21844
Rhea entry RHEA:66952.
